Reaction: ATP + Erythruloselysine <-> ADP + Erythruloselysine 3-phosphate (SABIO-RK)

Enterococcus faecium: protein-ribulosamine 3-kinase (EC 2.7.1.172). Source: Many fructosamine 3-kinase homologues in bacteria are ribulosamine/erythrulosamine 3-kinases potentially involved in protein deglycation (PMID 17681011).
  - ATP + Erythruloselysine => Erythruloselysine 3-phosphate + ADP; recombinant; pH 7.1, 30 °C; Vmax 8e-06 mol s^-1 g^-1, concentration(ATP) 5e-05 M, Km(Erythruloselysine) 1.5e-05 M
Lactobacillus plantarum: protein-ribulosamine 3-kinase (EC 2.7.1.172). Source: Many fructosamine 3-kinase homologues in bacteria are ribulosamine/erythrulosamine 3-kinases potentially involved in protein deglycation (PMID 17681011).
  - ATP + Erythruloselysine => ADP + Erythruloselysine 3-phosphate; recombinant; pH 7.1, 30 °C; concentration(ATP) 5e-05 M, Km(Erythruloselysine) 6e-05 M, Vmax 1.017e-05 mol s^-1 g^-1
Staphylococcus aureus: protein-ribulosamine 3-kinase (EC 2.7.1.172). Source: Many fructosamine 3-kinase homologues in bacteria are ribulosamine/erythrulosamine 3-kinases potentially involved in protein deglycation (PMID 17681011).
  - ATP + Erythruloselysine => Erythruloselysine 3-phosphate + ADP; recombinant; pH 7.1, 30 °C; Km(Erythruloselysine) 1.3e-05 M, Vmax 3.217e-05 mol s^-1 g^-1, concentration(ATP) 5e-05 M
Thermus thermophilus: protein-ribulosamine 3-kinase (EC 2.7.1.172). Source: Many fructosamine 3-kinase homologues in bacteria are ribulosamine/erythrulosamine 3-kinases potentially involved in protein deglycation (PMID 17681011).
  - ATP + Erythruloselysine => Erythruloselysine 3-phosphate + ADP; recombinant; pH 7.1, 30 °C; concentration(ATP) 5e-05 M, Km(Erythruloselysine) 6e-06 M, Vmax 1.283e-05 mol s^-1 g^-1